Increase, Cardiovascular aging
Key event 2438, AOP-Wiki

Level of organisation: Individual
Upstream events: Increase, Myocardial and vascular structural remodeling

Part of:
- Binding and activation of AhR lead to cardiovascular aging (AOP 645, as adverse outcome)